MNXR136527: rbs_526

Reaction: HPr + PtsG-EIIA-phosphate = HPr-His15-phosphate + PtsG-EIIA
Not balanced or not checked.
Compounds:
- HPr (MNXM3033; seedM:cpd16155)
- PtsG-EIIA-phosphate (MNXM6411; seedM:cpd16206)
- HPr-His15-phosphate (MNXM4011; seedM:cpd16153)
- PtsG-EIIA (MNXM6410; seedM:cpd16205)

The same reaction in each source database:
- ModelSEED rxn11168 (rbs_526): HPr-His15-phosphate + PtsG-EIIA = HPr + PtsG-EIIA-phosphate
